Compound: beta-D-Gal-(1->4)-beta-D-GlcNAc-(1->3)-beta-D-Gal-(1->4)-beta-D-GlcNAc-R
KEGG compound C21742

Properties
* Formula: C28H47N2O21R

Reactions
* UDP-N-acetyl-alpha-D-glucosamine + beta-D-Gal-(1->4)-beta-D-GlcNAc-(1->3)-beta-D-Gal-(1->4)-beta-D-GlcNAc-R <=> UDP + beta-D-Gal-(1->4)-beta-D-GlcNAc-(1->3)-[beta-D-GlcNAc-(1->6)]-beta-D-Gal-(1->4)-beta-D-GlcNAc-R (R11879, EC 2.4.1.150)

Cross-references
* PubChem: 350078319
